Postulated artemisinins’ modes of action

Organism: Plasmodium falciparum 3D7
Source: Malaria Parasite Metabolic Pathways (MPMP)

Category: Drug > Mode of action

Proteins in the map:
- G7: PF3D7_1352100 (ABC transporter B family member 6, putative, ABCB6)
- PfATPase6: PF3D7_0106300 (calcium-transporting ATPase, ATP6)
- PfCRT: PF3D7_0709000 (chloroquine resistance transporter)
- PfMDR1: PF3D7_0523000 (multidrug resistance protein 1. MDR1, IP3 receptor)
- PfTCTP: PF3D7_0511000 (translationally-controlled tumor protein homolog)
- UBP-1: PF3D7_0104300 (ubiquitin carboxyl-terminal hydrolase 1, putative)
